TRPML3
Class: voltage-gated ion channel
Family: Transient Receptor Potential channels (TRP)
Genes: human MCOLN3; mouse Mcoln3; rat Mcoln3

Ligands:
1. EVP-21 (activator; pEC50 4.3; human; PMID 35902436)
2. MK6-83 (activator, activation; human)
3. ML SA1 (activator, activation; human; PMID 22415822)
4. ML3-SA1 (activator, activation, selective; pEC50 5.1; mouse; PMID 35031603)
5. SF-11 (activator, activation; pEC50 6.6; human; PMID 20189104)
6. SF-21 (activator, activation; pEC50 6.3; human; PMID 20189104)
7. SN-1 (activator, activation; pEC50 6.1; human; PMID 20189104)
8. SN-2 (activator, activation; pEC50 6.0; human; PMID 20189104)
9. phosphatidyl (3,5) inositol bisphosphate (activator, activation; human; PMID 20802798)
10. Gd3+ (channel blocker, antagonist, non-selective; pIC50 4.7; mouse; PMID 18162548)
11. PRU-10 (inhibitor, inhibition; pIC50 4.8; human; PMID 33859333)
12. PRU-12 (inhibitor, inhibition; pIC50 4.8; human; PMID 33859333)
13. estradiol 3-methyl ether (inhibitor, inhibition; pIC50 4.7; human; PMID 33859333)